# 6-aminohexanoate-cyclic-oligomer amidohydrolase
KEGG reaction R10978

## Equation
6-Aminohexanoate cyclic oligomer + H2O <=> [N-(6-Aminohexanoyl)]n

## Compounds
* H2O (C00001, H2O)
* [N-(6-Aminohexanoyl)]n (C20988, H2O(C6H11NO)n)
* 6-Aminohexanoate cyclic oligomer (C20990, (C6H11NO)n)

## Substrate-product pairs
* [N-(6-Aminohexanoyl)]n / 6-Aminohexanoate cyclic oligomer (RC00931)

## Pathways
* Caprolactam degradation (map00930)
* Microbial metabolism in diverse environments (map01120)

## Enzymes
* 6-aminohexanoate-oligomer endohydrolase (EC 3.5.1.117)

## Orthologs
* 6-aminohexanoate-oligomer endohydrolase (nylC, K19963)
